EC 4.2.3.51: beta-phellandrene synthase (neryl-diphosphate-cyclizing) (BRENDA)
Reaction: neryl diphosphate = beta-phellandrene + diphosphate
Class: Lyases > Carbon-oxygen lyases > Acting on phosphates
Synonyms: monoterpene synthase PHS1, phellandrene synthase 1, PHS1
MetaCyc pathways: trichome monoterpenes biosynthesis

Protein in Solanum lycopersicum: PHS1 (C1K5M3) (PHS1 maps to chromosome 8; cultivar M82) [Schilmiller 2009]; PHS1 (C1K5M3) [Gutensohn 2014, Formighieri 2018]; studied in [Betterle 2018]; PHS1 (C1K5M3) (cultivar Pontica) [Pazouki 2016]
Natural substrates and products in Solanum lycopersicum: 5 neryl diphosphate -> 5 diphosphate + alpha-phellandrene + beta-phellandrene + alpha-terpinene + beta-terpinene + limonene (product: main product is beta-phellandrene. The profile of monoterpenes produced by PHS1 is identical with the monoterpenes found in type VI glandular trichome. In tomato glands, neryl diphosphate serves as a precursor for the synthesis of monoterpenes) [Schilmiller 2009]; neryl diphosphate -> beta-phellandrene + diphosphate [Betterle 2018, Pazouki 2016, Formighieri 2018]
Substrates and products in Solanum lycopersicum: the enzyme has very poor affinity for geranyl diphosphate [Schilmiller 2009]; neryl diphosphate -> diphosphate + beta-phellandrene + alpha-terpinene + beta-terpinene + limonene + alpha-phellandrene (neryl diphosphate most likely ionizes to a neryl cation, which can further isomerize to an alpha-terpinyl cation. Further transformations of this cyclic intermediate can eventually yield all observed products of PHS1; product: the main product is beta-phellandrene) [Schilmiller 2009]
KM in Solanum lycopersicum: 0.0091 mM for neryl diphosphate (pH 8.0, 30°C) [Schilmiller 2009]
kcat in Solanum lycopersicum: 4.1 s-1 for neryl diphosphate (pH 8.0, 30°C) [Schilmiller 2009]
kcat/KM in Solanum lycopersicum: 451.5 mM-1 s-1 for neryl diphosphate (pH 8.0, 30°C) [Schilmiller 2009]
Function in Solanum lycopersicum: physiological function (transgenic fruits overexpressing isoform PHS1 produce only small amounts of GPP-derived monoterpene products. Neryl diphosphate synthase NDPS1 coexpression with PHS1 results in a monoterpene blend, including beta-phellandrene, similar to that produced from NPP by PHS1 in vitro and in trichomes. Fruits coexpressing both PHS1 and NDPS1 show recovery of lycopene levels compared to NDPS1 fruits. In vitro assays demonstrate that NPP serves as an inhibitor of geranylgeranyl diphosphate synthase. Monoterpenes produced in fruits coexpressing both PHS1 and NDPS1 contribute to direct plant defense negatively affecting feeding behavior of the herbivore Helicoverpa zea and displaying antifungal activity against Botrytis cinerea) [Gutensohn 2014]
Expression in Solanum lycopersicum: down-regulated (there is a rapid reduction in enzyme expression after heat stress treatments (37-49°C) and low expression level between 2 and 10 h) [Pazouki 2016]
Localisation in Solanum lycopersicum: chloroplast [Gutensohn 2014]
Source tissue in Solanum lycopersicum: secretory trichome (type VI glandular trichome, highly expressed) [Schilmiller 2009]; leaf [Pazouki 2016]
Cloning in Solanum lycopersicum: the complete ORF of PHS1 encodes a plastid transit peptide, construction of an ORF of PHS1 that begins at Met45 and includes a His-tag extension at the N-terminus, expression in Eschreichia coli [Schilmiller 2009]; expressed as fusion protein with the beta-subunit of phycocyanin in Synechocystis sp. [Betterle 2018]; expressed in Synechocystis sp. PCC 6803 [Formighieri 2018]
Application in Solanum lycopersicum: agriculture (monoterpenes produced in fruits overexpressing both isoform PHS1 and neryl diphsphate synthase NDPS1 contribute to direct plant defense negatively affecting feeding behavior of the herbivore Helicoverpa zea and displaying antifungal activity against Botrytis cinerea) [Gutensohn 2014]
Names used in Solanum lycopersicum: monoterpene synthase PHS1 [Schilmiller 2009]; phellandrene synthase 1 [Schilmiller 2009]; PHS1 [Schilmiller 2009, Gutensohn 2014]; beta-phellandrene synthase [Betterle 2018, Formighieri 2018]; beta-PHLS [Betterle 2018]; (E)-beta-phellandrene synthase [Pazouki 2016]; TPS20 [Pazouki 2016]; PHLS [Formighieri 2018]

Protein in Lavandula angustifolia: studied in [Formighieri 2015]
Natural substrates and products in Lavandula angustifolia: neryl diphosphate -> beta-phellandrene + diphosphate [Formighieri 2015]
Localisation in Lavandula angustifolia: plastid [Formighieri 2015]
Cloning in Lavandula angustifolia: expressed sd fusion protein with the phycocyanin beta-subunit or NPTI in Synechocystis sp. PCC 6803 [Formighieri 2015]
Names used in Lavandula angustifolia: beta-phellandrene synthase [Formighieri 2015]; PHLS [Formighieri 2015]

References:
[Schilmiller 2009] Schilmiller, A.L.; Schauvinhold, I.; Larson, M.; Xu, R.; Charbonneau, A.L.; Schmidt, A.; Wilkerson, C.; Last, R.L.; Pichersky, E. Monoterpenes in the glandular trichomes of tomato are synthesized from a neryl diphosphate precursor rather than geranyl diphosphate (2009), Proc. Natl. Acad. Sci. USA, 106, 10865-10870.
[Gutensohn 2014] Gutensohn, M.; Nguyen, T.T.; McMahon, R.D.; Kaplan, I.; Pichersky, E.; Dudareva, N. Metabolic engineering of monoterpene biosynthesis in tomato fruits via introduction of the non-canonical substrate neryl diphosphate (2014), Metab. Eng., 24, 107-116.
[Betterle 2018] Betterle, N.; Melis, A. Heterologous leader sequences in fusion constructs enhance expression of geranyl diphosphate synthase and yield of beta-phellandrene production in cyanobacteria (Synechocystis) (2018), ACS Synth. Biol., 7, 912-921 .
[Pazouki 2016] Pazouki, L.; Kanagendran, A.; Li, S.; Kaennaste, A.; Rajabi Memari, H.; Bichele, R.; Niinemets, U. Mono- and sesquiterpene release from tomato (Solanum lycopersicum) leaves upon mild and severe heat stress and through recovery From gene expression to emission responses (2016), Environ. Exp. Bot., 132, 1-15 .
[Formighieri 2015] Formighieri, C.; Melis, A. A phycocyanin-phellandrene synthase fusion enhances recombinant protein expression and beta-phellandrene (monoterpene) hydrocarbons production in Synechocystis (cyanobacteria) (2015), Metab. Eng., 32, 116-124 .
[Formighieri 2018] Formighieri, C.; Melis, A. Cyanobacterial production of plant essential oils (2018), Planta, 248, 933-946 .